(3R)-hydroxy, 6-cis-tridecenoyl-CoA (cpd35097) in ModelSEED biochemistry

formula C34H54N7O18P3S, charge -4, mass 973.818; SMILES CCCCCC/C=C\CC[C@@H](O)CC(=O)SCCNC(=O)CCNC(=O)[C@H](O)C(C)(C)COP(=O)([O-])OP(=O)([O-])OC[C@H]1O[C@@H](n2cnc3c(N)ncnc32)[C@H](O)[C@@H]1OP(=O)([O-])[O-]; InChIKey ADZJVTNIXNSNGU-UKOYHULUSA-J

Synonyms: (3R)-hydroxy, 6Z-tridecenoyl-CoA

MetaCyc CPD-15653

Consumed in:
- NAD + (3R)-hydroxy, 6-cis-tridecenoyl-CoA <=> NADH + H+ + 6-cis, 3-oxo-tridecenoyl-CoA (rxn42553)
- (3R)-hydroxy, 6-cis-tridecenoyl-CoA <=> H2O + 2-trans,6-cis-tridecadienoyl-CoA (rxn46436)